An enzyme

## Reaction
MurNAc-L-Ala-D-isoglutaminyl-L-Lys-(N6-tri-Gly)-D-Ala-D-Ala-diphospho-ditrans,octacis-undecaprenyl-GlcNAc + 2 glycyl-tRNAGly = MurNAc-L-Ala-D-isoglutaminyl-L-Lys-(N6-penta-Gly)-D-Ala-D-Ala-diphospho-ditrans,octacis-undecaprenyl-GlcNAc + 2 tRNAGly

## Reactions in KEGG
2 Glycyl-tRNA(Gly) + Undecaprenyl-diphospho-N-acetylmuramoyl-(N-acetylglucosamine)-L-alanyl-D-isoglutaminyl-L-lysyl-(glycyl)3-D-alanyl-D-alanine <=> 2 tRNA(Gly) + Undecaprenyl-diphospho-N-acetylmuramoyl-(N-acetylglucosamine)-L-alanyl-D-isoglutaminyl-L-lysyl-(glycyl)5-D-alanyl-D-alanine (R08778)

## Substrates
MurNAc-L-Ala-D-isoglutaminyl-L-Lys-(N6-tri-Gly)-D-Ala-D-Ala-diphospho-ditrans,octacis-undecaprenyl-GlcNAc; glycyl-tRNA(Gly)

## Products
MurNAc-L-Ala-D-isoglutaminyl-L-Lys-(N6-penta-Gly)-D-Ala-D-Ala-diphospho-ditrans,octacis-undecaprenyl-GlcNAc; tRNA(Gly)

## Pathways
Peptidoglycan biosynthesis (map00550)
Metabolic pathways (map01100)

This enzyme is N-acetylmuramoyl-L-alanyl-D-glutamyl-L-lysyl-(N6-triglycine)-D-alanyl-D-alanine-diphosphoundecaprenyl-N-acetylglucosamine:glycine glycyltransferase.
EC 2.3.2.18
Class: Transferases > Acyltransferases > Aminoacyltransferases
Systematic name: MurNAc-L-Ala-D-isoglutaminyl-L-Lys-(N6-tri-Gly)-D-Ala-D-Ala-diphospho-ditrans,octacis-undecaprenyl-GlcNAc:glycine glycyltransferase
Also called: femB (gene name); N-acetylmuramoyl-L-alanyl-D-glutamyl-L-lysyl-(N6-triglycine)-D-alanyl-D-alanine-ditrans,octacis-diphosphoundecaprenyl-N-acetylglucosamine:glycine glycyltransferase

## Comment
This Staphylococcus aureus enzyme catalyses the successive transfer of two Gly moieties from charged tRNAs to MurNAc-L-Ala-D-isoglutaminyl-L-Lys-(N6-tri-Gly)-D-Ala-D-Ala-diphosphoundecaprenyl-GlcNAc, attaching them to the three Gly molecules that were previously attached to the N6 of the L-Lys at position 3 of the pentapeptide by EC 2.3.2.16 (lipid II:glycine glycyltransferase) and EC 2.3.2.17 (N-acetylmuramoyl-L-alanyl-D-glutamyl-L-lysyl-(N6-glycyl)-D-alanyl-D-alanine-diphosphoundecaprenyl-N-acetylglucosamine:glycine glycyltransferase). This is the last step in the synthesis of the pentaglycine interpeptide bridge that is used in this organism for the crosslinking of different glycan strands to each other.

## Orthologs
peptidoglycan pentaglycine glycine transferase (the fourth and fifth glycine) (femB, K11695)

## History
EC 2.3.2.18 created 2010

## References
Ehlert K et al. Specificities of FemA and FemB for different glycine residues: FemB cannot substitute for FemA in staphylococcal peptidoglycan pentaglycine side chain formation. J Bacteriol 179:7573-6 (1997) PMID:9393725
Rohrer S and Berger-Bachi B. Application of a bacterial two-hybrid system for the analysis of protein-protein  interactions between FemABX family proteins. Microbiology 149:2733-8 (2003) PMID:14523106
Schneider T et al. In vitro assembly of a complete, pentaglycine interpeptide bridge containing cell wall precursor (lipid II-Gly5) of Staphylococcus aureus. Mol Microbiol 53:675-85 (2004) PMID:15228543
